Agpat3, 1-acylglycerol-3-phosphate O-acyltransferase 3 (Mus musculus)

Lipid-related gene in the LIPID MAPS Proteome Database (LMP000256). Gene ID 28169. UniProt Q9D517.

Synonyms: AW061257; AW493985; D10Jhu12e; lpaat3
Map Location: 10 C1 10 39.72 cM
GO function: 1-acylglycerol-3-phosphate O-acyltransferase activity (IEA)
GO component: endoplasmic reticulum (IEA); plasma membrane (IEA)
Domains: Phospholipid/glycerol acyltransferase